Text mining of the figure suggests these Homo sapiens genes: TNF, PF4, PPBP, CXCL10, CXCL2, CXCL11, CXCL13, CXCL1, IRF6, NFKBIA, IL16, CXCL3, CXCL8, CXCL9, CXCL5, CXCL6, CXCL14, CXCL12

Caption: The NF-κB signaling pathway (see text for details).
Paper: Efficacy of Female Rat Models in Translational Cardiovascular Aging Research. K. M. Rice, et al. J Aging Res. 2014;2014:153127. PMC4294461, F1
Pathway figure: NFKB signaling pathway (see text for details)
